MNXR191719: reaction in the MetaNetX namespace

Reaction: Hydroxymethyl indol-3-yl ketone (MNXM11881) + a reduced two electron carrier (MNXM36) = (indol-3-yl)glycol (MNXM8732) + Acceptor (MNXM8975)
Not balanced or not checked.
Compounds:
- Hydroxymethyl indol-3-yl ketone (MNXM11881; chebi:173472), C10H9NO2, charge 0, SMILES O=C(CO)C1=CNC2=C1C=CC=C2
- a reduced two electron carrier (MNXM36; metacycM:Donor-H2), H4*, charge 0, SMILES [H][*]([H])([H])[H]
- (indol-3-yl)glycol (MNXM8732; metacycM:INDOLE-3-GLYCOL), C10H11NO2, charge 0, SMILES OC[C@H](O)C1=CNC2=C1C=CC=C2
- Acceptor (MNXM8975; keggC:C00028)

The same reaction in each source database:
- ModelSEED rxn45080: Acceptor + indole-3-glycol = Donor-H2 + indole-3-ketol
